Tcl1 (MGI:MGI:1097166)
GO-CAM causal activity model. Organism: Mus musculus.

Annotated activities:
- Tcl1 acts causally upstream of or within regulation of stem cell population maintenance [genetic interaction: PMID 17938240]
- Tcl1 acts causally upstream of or within negative regulation of gene expression [mutant phenotype: PMID 17938240]
- Tcl1 acts causally upstream of or within stem cell population maintenance (acts on population of epiblast cell) [mutant phenotype: PMID 16767105]
Other statements:
- Tcl1 (located in cell cortex (part of 2-cell stage embryo; part of early embryonic cell (metazoa))) [direct assay: PMID 12181493]
- Tcl1 (located in cell cortex (part of early embryonic cell (metazoa); part of 4-8 cell stage embryo)) [direct assay: PMID 12181493]
- Tcl1 (located in cell cortex (part of egg cell)) [direct assay: PMID 12181493]
- Tcl1 (located in nucleus (part of 4-8 cell stage embryo; part of early embryonic cell (metazoa))) [direct assay: PMID 12181493]
- Tcl1 (located in nucleus (part of early embryonic cell (metazoa); part of 2-cell stage embryo)) [direct assay: PMID 12181493]
- Tcl1 (located in pronucleus) [direct assay: PMID 12181493]